EC 3.1.1.5: lysophospholipase (BRENDA) (part 2 of 6)

Substrates and products (continued):
- 1-palmitoyl-2-lyso-sn-phosphatidylcholine + H2O -> glycerophosphocholine + palmitic acid; Oryctolagus cuniculus [Alasnier 2000]
- 1-palmitoyl-2-lysophosphatidylcholine + H2O -> ?; Homo sapiens, Sus scrofa [Xu 2009, Hung 2010]
- 1-palmitoyl-2-lysophosphatidylcholine + H2O -> glycerophosphocholine + palmitate; Escherichia coli [Lee 2007]
- 1-palmitoyl-2-lysophosphatidylcholine + H2O -> glycerophosphocholine + palmitic acid; Homo sapiens [Gauster 2005]
- 1-palmitoyl-2-lysophosphatidylcholine + H2O -> palmitate + glycerophosphocholine; Arabidopsis thaliana [Gao 2010]
- 1-palmitoyl-2-oleoylphosphatidylcholine + H2O -> lysophosphatidylcholine + ? (36% of activity with 1,2-dipalmitoylphosphatidylcholine); Cryptococcus neoformans [Chen 2000]
- 1-palmitoyl-glycerophosphocholine + H2O -> palmitate + glycerophosphocholine; Pseudomonas aeruginosa [Kovacic 2013]
- 1-palmitoyl-lysophosphatidylcholine + H2O -> glycerophosphocholine + palmitic acid; Pseudomonas aeruginosa, Cryptococcus neoformans, Meleagris gallopavo [Tamura 2004, Chen 2000, Douard 2004]
- 1-palmitoyl-lysophosphatidylethanolamine + H2O -> glycerophosphatidylethanolamine + palmitic acid (29% of activity with 1-palmitoyl-lysophosphatidylcholine); Cryptococcus neoformans [Chen 2000]
- 1-palmitoyl-lysophosphatidylethanolamine + H2O -> glycerophosphatidylethanolamine + palmitic acid (as active as 1-palmitoyl lysophosphatidylcholine at pH 7.0); Cryptococcus gattii VGIII [Wright 2004]
- 1-palmitoyl-lysophosphatidylethanolamine + H2O -> glycerophosphoethanolamine + palmitate (20% of the activity with 1-palmitoyl lysophosphatidylcholine, LPL1); Cryptococcus gattii VGIII [Wright 2004]
- 1-palmitoyl-sn-glycero-3-phosphocholine + H2O -> ?; Taiwanofungus camphoratus [Hsu 2009]
- 1-palmitoyl-sn-glycero-3-phosphocholine + H2O -> palmitic acid + glycero-3-phosphocholine; Hordeum vulgare, Rattus norvegicus, Penicillium chrysogenum, Bos taurus, Candida albicans, Mus musculus, Sus scrofa [Fujikura 1985, Baisted 1982, Van den Bosch 1981, Sugatani 1980, Van den Bosch 1973, De Jong 1973, Sugimoto 1996, Mirbod 1995, Toyoda 1999, Sunaga 1995, Takahashi 1991]
- 1-palmitoyl-sn-glycero-3-phosphoethanolamine + H2O -> palmitic acid + glycero-3-phosphoethanolamine; Rattus norvegicus, Mus musculus, Vibrio cholerae serotype O1, Clonorchis sinensis [Sugimoto 1996, Toyoda 1999, Pride 2014, Zhang 2013]
- 1-palmitoyl-sn-glycero-3-phosphoethanolamine + H2O -> palmitic acid + glycero-3-phosphoethanolamine (weak); Rattus norvegicus [Sugimoto 1994]
- 1-palmitoyl-sn-glycero-3-phosphoserine + H2O -> glycerophosphoserine + palmitic acid (3.8% of activity with 1-palmitoyl-lysophosphatidylcholine); Cryptococcus neoformans [Chen 2000]
- 1-palmitoyl-sn-glycero-3-phosphoserine + H2O -> glycerophosphoserine + palmitic acid (as active as 1-palmitoyl lysophosphatidylcholine at pH 7.0, 70% of the activity with 1-palmitoyl lysophosphatidylcholine at pH 5.0); Cryptococcus gattii VGIII [Wright 2004]
- 1-palmitoyl-sn-glycerol + H2O -> palmitic acid + glycerol; Rattus norvegicus [Sugimoto 1996]
- 1-stearoyl-2-arachidonoyl-sn-glycerol -> ?; Rattus norvegicus [Sugimoto 1996]
- 1-stearoyl-glycerophosphocholine + H2O -> stearate + glycerophosphocholine; Pseudomonas aeruginosa [Kovacic 2013]
- 1-stearoyl-sn-glycero-3-phosphocholine + H2O -> stearic acid + glycerophosphorylcholine; Rattus norvegicus, Mus musculus [Sugimoto 1996, Toyoda 1999, Sugimoto 1994]
- 1-stearoyl-sn-glycero-3-phosphoethanolamine + H2O -> stearic acid + glycero-3-phosphoethanolamine; Rattus norvegicus, Mus musculus, Sus scrofa [Sugimoto 1996, Toyoda 1999, Sunaga 1995]
- 2,3-dioleoylglycerol + H2O -> ?; Rattus norvegicus [Tojo 1998]
- 2,3-dipalmitoyl-sn-glycero-1-phosphocholine + H2O -> monopalmitoyl-sn-glycero-1-phosphocholine + palmitic acid; Penicillium chrysogenum, Rattus norvegicus [Sugatani 1980, Tojo 1998]
- 2-acylglycerophosphocholine + H2O -> fatty acid + glycerylphosphocholine; Escherichia coli [Karasawa 1985]
- 2-acylglycerophosphocholine + H2O -> fatty acid + glycerylphosphocholine (2-acyl-sn-glycero-3-phosphocholine); Saccharomyces cerevisiae [Ichimasa 1985, Ichimasa 1984]
- 2-acylglycerophosphoethanolamine + H2O -> fatty acid + glycerylphosphoethanolamine; Escherichia coli [Karasawa 1985, Doi 1975]
- 2-acylglycerophosphoglycerol + H2O -> fatty acid + glcyerophosphoglycerol; Escherichia coli [Karasawa 1985, Doi 1975]
- 2-lysophosphatidylcholine + H2O -> glycerophosphocholine + a carboxylate; Homo sapiens, Rattus norvegicus, Bos taurus [Satou 2010]
- 2-lysophosphatidylcholine + H2O -> glycerophosphocholine + a carboxylate (enzyme has also lysophospholipase transcylase activity); Cryptococcus neoformans [Coe 2003]
- 2-lysophosphatidylcholine + H2O -> glycerophosphocholine + a fatty acid; Cyberlindnera jadinii [Fujino 2006]
- 2-lysophosphatidylcholine + H2O -> glycerophosphorylcholine + a carboxylate; Hordeum vulgare [Fujikura 1985]
- 2-palmitoyl-sn-glycero-3-phosphocholine + H2O -> palmitic acid + glycero-3-phosphocholine; Penicillium chrysogenum, Mus musculus [Sugatani 1980, Toyoda 1999]
- 4-nitrophenyl acetate + H2O -> 4-nitrophenol + acetate; Caldibacillus thermoamylovorans, Caldibacillus thermoamylovorans BHK67 [Sharma 2018]
- 4-nitrophenyl benzoate + H2O -> 4-nitrophenol + benzoate; Caldibacillus thermoamylovorans [Sharma 2018]
- 4-nitrophenyl butyrate + H2O -> 4-nitrophenol + butyrate; Bacillus subtilis, Caldibacillus thermoamylovorans, Caldibacillus thermoamylovorans BHK67 [Masayama 2010, Sharma 2018]
- 4-nitrophenyl butyrate + H2O -> 4-nitrophenol + butyrate (6.84% activity compared to 4-nitrophenyl palmitate); Spiroplasma eriocheiris [Zhu 2017]
- 4-nitrophenyl butyrate + H2O -> 4-nitrophenol + butyrate (best substrate); Thermococcus kodakarensis [Cui 2012]
- 4-nitrophenyl butyrate + H2O -> 4-nitrophenol + butyrate (relative activity: 0.45%); Taiwanofungus camphoratus [Hsu 2009]
- 4-nitrophenyl caprylate + H2O -> 4-nitrophenol + caprylate; Thermococcus kodakarensis [Cui 2012]
- 4-nitrophenyl decanoate + H2O -> 4-nitrophenol + decanoate; Bacillus subtilis [Masayama 2010]
- 4-nitrophenyl formate + H2O -> 4-nitrophenol + formate (worst substrate); Caldibacillus thermoamylovorans [Sharma 2018]
- 4-nitrophenyl hexanoate + H2O -> 4-nitrophenol + hexanoate; Bacillus subtilis [Masayama 2010]
- 4-nitrophenyl laurate + H2O -> 4-nitrophenol + laurate (23.21% activity compared to 4-nitrophenyl palmitate); Spiroplasma eriocheiris [Zhu 2017]
- 4-nitrophenyl laurate + H2O -> 4-nitrophenol + laurate (relative activity: 7.56%); Taiwanofungus camphoratus [Hsu 2009]
- 4-nitrophenyl myristate + H2O -> 4-nitrophenol + myristate; Caldibacillus thermoamylovorans, Caldibacillus thermoamylovorans BHK67 [Sharma 2018]
- 4-nitrophenyl myristate + H2O -> 4-nitrophenol + myristate (58.61% activity compared to 4-nitrophenyl palmitate); Spiroplasma eriocheiris [Zhu 2017]
- 4-nitrophenyl myristate + H2O -> 4-nitrophenol + myristate (best substrate); Bacillus subtilis [Masayama 2010]
- 4-nitrophenyl myristate + H2O -> 4-nitrophenol + myristate (relative activity: 12.77%); Taiwanofungus camphoratus [Hsu 2009]
- 4-nitrophenyl palmitate + H2O -> 4-nitrophenol + palmitate; Bacillus subtilis [Masayama 2010]
- 4-nitrophenyl palmitate + H2O -> 4-nitrophenol + palmitate (100% activity); Spiroplasma eriocheiris [Zhu 2017]
- 4-nitrophenyl palmitate + H2O -> 4-nitrophenol + palmitate (best substrate); Caldibacillus thermoamylovorans, Caldibacillus thermoamylovorans BHK67 [Sharma 2018]
- 4-nitrophenyl palmitate + H2O -> 4-nitrophenol + palmitate (relative activity: 100%); Taiwanofungus camphoratus [Hsu 2009]
- 4-nitrophenyl palmitate + H2O -> 4-nitrophenol + palmitate (worst substrate); Thermococcus kodakarensis [Cui 2012]
- 4-nitrophenyl stearate + H2O -> 4-nitrophenol + stearate (relative activity: 56.69%); Taiwanofungus camphoratus [Hsu 2009]
- 4-nitrophenyl stearate + H2O -> 4-nitrophenol + stearate (second best substrate); Caldibacillus thermoamylovorans, Caldibacillus thermoamylovorans BHK67 [Sharma 2018]
- 4-nitrophenyl stearate + H2O -> 4-nitrophenol + stearate (worst substrate); Bacillus subtilis [Masayama 2010]
- C10:0-glycero-3-phosphocholine + H2O -> ? (rank order for lysophospholipase activity C12:0-GPC higher than C14:0-GPC, C10:0-GPC higher than C18:0-GPC, C18:1-GPC, and C18:2-GPC higher than C8:0-GPC); Homo sapiens [Yamashita 2009]
- C12:0-glycero-3-phosphocholine + H2O -> ? (rank order for lysophospholipase activity C12:0-GPC higher than C14:0-GPC, C10:0-GPC higher than C18:0-GPC, C18:1-GPC, and C18:2-GPC higher than C8:0-GPC); Homo sapiens [Yamashita 2009]
- C14:0-glycero-3-phosphocholine + H2O -> ? (rank order for lysophospholipase activity C12:0-GPC higher than C14:0-GPC, C10:0-GPC higher than C18:0-GPC, C18:1-GPC, and C18:2-GPC higher than C8:0-GPC); Homo sapiens [Yamashita 2009]
- C18:0-glycero-3-phosphocholine + H2O -> ? (rank order for lysophospholipase activity C12:0-GPC higher than C14:0-GPC, C10:0-GPC higher than C18:0-GPC, C18:1-GPC, and C18:2-GPC higher than C8:0-GPC); Homo sapiens [Yamashita 2009]
- C18:1-glycero-3-phosphocholine + H2O -> ? (rank order for lysophospholipase activity C12:0-GPC higher than C14:0-GPC, C10:0-GPC higher than C18:0-GPC, C18:1-GPC, and C18:2-GPC higher than C8:0-GPC); Homo sapiens [Yamashita 2009]
- C18:2-glycero-3-phosphocholine + H2O -> ? (rank order for lysophospholipase activity C12:0-GPC higher than C14:0-GPC, C10:0-GPC higher than C18:0-GPC, C18:1-GPC, and C18:2-GPC higher than C8:0-GPC); Homo sapiens [Yamashita 2009]
- C8:0-glycero-3-phosphocholine + H2O -> ? (rank order for lysophospholipase activity C12:0-GPC higher than C14:0-GPC, C10:0-GPC higher than C18:0-GPC, C18:1-GPC, and C18:2-GPC higher than C8:0-GPC); Homo sapiens [Yamashita 2009]
- dioleoylphosphatidylcholine + H2O -> ? (2% of the activity with dipalmitoylphosphatidylcholine); Cryptococcus gattii VGIII [Wright 2004]
- dioleoylphosphatidylethanolamine + H2O -> ? (11% of the activity with dipalmitoylphosphatidylcholine); Cryptococcus gattii VGIII [Wright 2004]
- dipalmitoylphosphatidylcholine + H2O -> ?; Cryptococcus gattii VGIII [Wright 2004]
- egg yolk + H2O -> ?; Ovis aries [Liu 2016]
- ghrelin + H2O -> des-acyl ghrelin + n-octanoic acid; Rattus norvegicus [Shanado 2004]
- lysophosphatidylcholine + H2O -> glycerophosphorylcholine + unesterified fatty acid; Saccharomyces cerevisiae, Kluyveromyces lactis, Penicillium chrysogenum, Acanthamoeba castellanii, Bos taurus, Candida albicans, Mus musculus [Witt 1984, Oishi 1999, Takeuchi 1987, Ichimasa 1985, Sugatani 1980, Victoria 1975, De Jong 1974, Mirbod 1995, Takahashi 1991, Zhang 1988]
- lysophosphatidylcholine + H2O -> glycerophosphorylcholine + unesterified fatty acid (249% of the activity with phosphatidylcholine); Schizosaccharomyces pombe [Oishi 1996]
- lysophosphatidylcholine + H2O -> glycerophosphorylcholine + unesterified fatty acid (myristoyllysophosphatidylcholine is hydrolyzed 50% better than the longer chain palmitoyllysophosphatidylcholine); Homo sapiens [Jarvis 1984]
- lysophosphatidylcholine + H2O -> glycerophosphorylcholine + unesterified fatty acid (product: glycerophosphocholine + fatty acid); Rattus norvegicus [Van den Bosch 1981]
- lysophosphatidylcholine + lysophosphatidylcholine -> glycerophosphocholine + phosphatidylcholine; Candida albicans [Mirbod 1995, Takahashi 1991]
- lysophosphatidylcholine + lysophosphatidylcholine -> glycerophosphocholine + phosphatidylcholine (slight preference for palmitate over stearate and laurate to be incorporated into phosphatidylcholine. No preference for palmitate over myristate); Rattus norvegicus [Van den Bosch 1981]
- lysophosphatidylethanolamine + H2O -> ?; Homo sapiens [Yamashita 2009]
- lysophosphatidylethanolamine + H2O -> fatty acid + glycerylphosphoethanolamine; Cyberlindnera jadinii [Fujino 2006]
- lysophosphatidylethanolamine + H2O -> fatty acid + glycerylphosphoethanolamine (27% of the activity with phosphatidylcholine); Schizosaccharomyces pombe [Oishi 1996]
- lysophosphatidylglycerol + H2O -> fatty acid + glycerol; Rattus norvegicus [Van den Bosch 1981]
- lysophosphatidylinositol + H2O -> glycerophosphatidylinositol + a carboxylate (78% of activity with 1-palmitoyl-lysophosphatidylcholine); Cryptococcus neoformans [Chen 2000]
- monooleoylglycerol + H2O -> oleic acid + glycerol; Penicillium chrysogenum [Sugatani 1980]
- monopalmitoylglycerol + H2O -> palmitic acid + glycerol; Penicillium chrysogenum [Sugatani 1980]
- p-nitrophenyl acetate + H2O -> p-nitrophenol + acetate; Bos taurus [De Jong 1973, De Jong 1974]
- p-nitrophenyl acetate + H2O -> p-nitrophenol + acetate (no activity detectable); Rattus norvegicus [Sugimoto 1996]
- p-nitrophenyl acetate + H2O -> p-nitrophenol + acetate (substrate activity assay); Pyrococcus furiosus [Chandrayan 2008]
- p-nitrophenyl butyrate -> p-nitrophenol + butyrate (substrate activity assay); Pyrococcus furiosus [Chandrayan 2008]
- p-nitrophenyl palmitate -> p-nitrophenol + palmitate (substrate activity assay); Pyrococcus furiosus [Chandrayan 2008]
- palmitoyl-Gialpha1 + H2O -> palmitic acid + Gialpha1 (thioesterase activity); Homo sapiens [Wang 2000]
- palmitoyl-glycero-3-phosphocholine + H2O -> glycerophosphocholine + palmitic acid; Homo sapiens [Yamashita 2009]
- palmitoyl-peptide + H2O -> palmitate + peptide (residue 3 to 14 of RGS4 protein with palmitoyl group attached at Cys12 of RGS4 protein); Homo sapiens [Hirano 2009]
- palmitoyl-SCoA + H2O -> HS-CoA + palmitic acid; Homo sapiens [Wang 2000]
- palmitoyllysophosphatidylglycerol + H2O -> glycerophosphoglycerol + palmitic acid; Rattus norvegicus [Shanado 2004]
- phosphatidic acid + H2O -> ?; Cyberlindnera jadinii [Fujino 2006]
- phosphatidic acid + H2O -> ? (62% of the activity with phosphatidylcholine); Schizosaccharomyces pombe [Oishi 1996]
- phosphatidylcholine + H2O -> lysophosphatidylcholine + glycerophosphorylcholine + a carboxylate; Schizosaccharomyces pombe, Kluyveromyces lactis, Rattus norvegicus, Bos taurus, Mycobacterium lepraemurium [Oishi 1996, Oishi 1999, Van den Bosch 1981, Van den Bosch 1973, Maeda 1996]
- phosphatidylcholine + H2O -> lysophosphatidylcholine + glycerophosphorylcholine + a carboxylate (hydrolysis of the 1-acly ester bond and the 2-acyl ester bond, phospholipase B activity); Penicillium chrysogenum [Sugatani 1980]
- phosphatidylcholine + H2O -> lysophosphatidylcholine + glycerophosphorylcholine + a carboxylate (phospholipase B activity, hydrolyzes the acyl ester bonds sequentially, first the 2-acyl group and then the 1-acyl group); Saccharomyces cerevisiae [Ichimasa 1985, Ichimasa 1984]
- phosphatidylcholine + H2O -> lysophosphatidylcholine + glycerophosphorylcholine + a fatty acid; Cyberlindnera jadinii [Fujino 2006]
- phosphatidylethanolamine + H2O -> lysophosphatidylethanolamine + glycerophosphorylethanolamine + a carboxylate; Saccharomyces cerevisiae, Mycobacterium lepraemurium [Ichimasa 1985, Maeda 1996]
- phosphatidylethanolamine + H2O -> lysophosphatidylethanolamine + glycerophosphorylethanolamine + a carboxylate (hydrolysis and acyl transfer); Rattus norvegicus [Van den Bosch 1981]
- phosphatidylethanolamine + H2O -> lysophosphatidylethanolamine + glycerophosphorylethanolamine + a fatty acid; Cyberlindnera jadinii [Fujino 2006]
- phosphatidylglycerol + H2O -> lysophosphatidylglycerol + a carboxylate (94.2% of activity with 1,2-dipalmitoylphosphatidylcholine); Cryptococcus neoformans [Chen 2000]
- phosphatidylinositol + H2O -> lysophophatidylinositol + a carboxylate; Cyberlindnera jadinii [Fujino 2006]
- phosphatidylinositol + H2O -> lysophophatidylinositol + a carboxylate (15.6% of activity with 1,2-dipalmitoylphosphatidylcholine); Cryptococcus neoformans [Chen 2000]
- phosphatidylinositol + H2O -> lysophosphatidylinositol + glycerophosphorylinositol + a carboxylate; Saccharomyces cerevisiae, Mycobacterium lepraemurium [Ichimasa 1985, Maeda 1996]
- phosphatidylinositol + H2O -> lysophosphatidylinositol + glycerophosphorylinositol + a carboxylate (819% of the activity with phosphatidylcholine); Schizosaccharomyces pombe [Oishi 1996]
- phosphatidylserine + H2O -> lysophosphatidylserine + glycerophosphorylserine + a carboxylate; Saccharomyces cerevisiae, Mycobacterium lepraemurium [Ichimasa 1985, Maeda 1996]
- phosphatidylserine + H2O -> lysophosphatidylserine + glycerophosphorylserine + a carboxylate (22% of the activity with phosphatidylcholine); Schizosaccharomyces pombe [Oishi 1996]
- phosphatidylserine + H2O -> lysophosphatidylserine + glycerophosphorylserine + a fatty acid; Cyberlindnera jadinii [Fujino 2006]
- platelet activating factor + H2O -> platelet activating factor + a carboxylate (8.9% of activity with 1,2-dipalmitoylphosphatidylcholine); Cryptococcus neoformans [Chen 2000]
- sphingomyelin + H2O -> ? (3% of the activity with dipalmitoylphosphatidylcholine); Cryptococcus gattii VGIII [Wright 2004]
- triacetin + H2O -> ? (weak activity); Bos taurus [De Jong 1973]
- tributyrin + H2O -> ?; Bos taurus [De Jong 1973, De Jong 1974]

Metals and ions:
- Ca2+ independent phospholipase A2 activity; Pseudomonas aeruginosa [Tamura 2004]
- VolA is a metal-independent enzyme; Vibrio cholerae serotype O1 [Pride 2014]
- activity at pH 3.0 is independent on metal ions; Cyberlindnera jadinii [Fujino 2006]
- activity independent of Ca2+ and Mg2+; Homo sapiens [Hirano 2009]
- not influenced by Mg2+; Bacillus subtilis [Masayama 2010]
- the enzyme activity is independent of the presence of metal ions; Spiroplasma eriocheiris [Zhu 2017]
- Al3+ (Ca2+, Fe3+ or Al3+ required); Kluyveromyces lactis [Oishi 1999]
- Al3+ (strong activation at pH 8.0, optimal concentration is 20 mM); Cyberlindnera jadinii [Fujino 2006]
- Ca2+ (10 mM, stimulates to 260% of control at pH 7.0, but not at pH 5.0, LPL1); Cryptococcus gattii VGIII [Wright 2004]
- Ca2+ (Ca2+, Fe3+ or Al3+ required); Kluyveromyces lactis [Oishi 1999]
- Ca2+ (CaCl2, 10 mM, stimulates); Schizosaccharomyces pombe [Oishi 1996]
- Ca2+ (required); Thermocrispum sp. RD004668 [Yamaura 2018]
- Ca2+ (slight stimulation); Thermococcus kodakarensis [Cui 2012]
- CaCl2 (10 mM, 22% inhibition of phospholipase B activity, slight activation of lysophospholipase activity, to 8% at pH 5.0 and 4% at pH 7.0); Cryptococcus gattii VGIII [Wright 2004]
- Co2+ (pH 8.0, activates); Cyberlindnera jadinii [Fujino 2006]
- CoCl2 (10 mM, stimulates); Schizosaccharomyces pombe [Oishi 1996]
- Cu2+ (127% activity at 1 mM); Bacillus subtilis [Masayama 2010]
- Cu2+ (pH 8.0, activates); Cyberlindnera jadinii [Fujino 2006]
- Cu2+ (significantly inhibits enzyme activity); Taiwanofungus camphoratus [Hsu 2009]
- CuSO4 (10 mM, stimulates); Schizosaccharomyces pombe [Oishi 1996]
- Fe2+ (124% activity at 1 mM); Bacillus subtilis [Masayama 2010]
- Fe2+ (pH 8.0, activates); Cyberlindnera jadinii [Fujino 2006]
- Fe2+ (significantly inhibits enzyme activity); Taiwanofungus camphoratus [Hsu 2009]
- Fe3+ (Ca2+, Fe3+ or Al3+ required); Kluyveromyces lactis [Oishi 1999]
- Fe3+ (pH 8.0, activates); Cyberlindnera jadinii [Fujino 2006]
- Hg2+ (significantly inhibits enzyme activity); Taiwanofungus camphoratus [Hsu 2009]
- HgCl2 (10 mM, stimulates); Schizosaccharomyces pombe [Oishi 1996]
- K3Fe(CN)6 (activates); Penicillium chrysogenum [Kawasaki 1973]
- MgCl2 (10 mM, stimulates); Schizosaccharomyces pombe [Oishi 1996]
- Mn2+ (pH 8.0, activates); Cyberlindnera jadinii [Fujino 2006]
- MnCl2 (10 mM, stimulates); Schizosaccharomyces pombe [Oishi 1996]
- Ni2+ (significantly inhibits enzyme activity); Taiwanofungus camphoratus [Hsu 2009]
- Ni2+ (slight stimulation); Thermococcus kodakarensis [Cui 2012]
- NiSO4 (10 mM, stimulates); Schizosaccharomyces pombe [Oishi 1996]
- Zn2+ (relevant for activity); Sus scrofa [Hung 2010]
- Zn2+ (significantly inhibits enzyme activity); Taiwanofungus camphoratus [Hsu 2009]
- ZnCl2 (10 mM, stimulates); Schizosaccharomyces pombe [Oishi 1996]

References:
[Oishi 1996] Oishi, H.; Tsuda, S.; Watanabe, Y.; Tamai, Y. Purification and some properties of phospholipase B from Schizosaccharomyces pombe (1996), Biosci. Biotechnol. Biochem., 60, 1087-1092.
[Witt 1984] Witt, W.; Schweingruber, M.E.; Mertsching, A. Phospholipase B from the plasma membrane of Saccharomyces cerevisiae (1984), Biochim. Biophys. Acta, 795, 108-116.
[Oishi 1999] Oishi, H.; Morimoto, T.; Watanabe, Y.; Tamai, Y. Purification and characterization of phospholipase B from Kluyveromyces lactis, and cloning of phospholipase B gene (1999), Biosci. Biotechnol. Biochem., 63, 83-90.
[Takeuchi 1987] Takeuchi, Y.; Okumura, T.; Sugatani, J.; Saito, K. Molecular relationship between two types of phospholipase B from Penicillium notatum and reconstitution of active enzyme from its peptide fragments (1987), Arch. Biochem. Biophys., 252, 206-217.
[Fujikura 1985] Fujikura, Y.; Baisted, D. Purification and characterization of a basic lysophospholipase in germinating barley (1985), Arch. Biochem. Biophys., 243, 570-578.
[Karasawa 1985] Karasawa, K.; Kudo, I.; Kobayashi, T.; Sa-Eki, T.; Inoue, K.; Nojima, S. Purification and characterization of lysophospholipase L2 of Escherichia coli K-12 (1985), J. Biochem., 98, 1117-1125.
[Ichimasa 1985] Ichimasa, M.; Shiobara, M. Purification and some properties of soluble phospholipase B from baker's yeast (Saccharomyces cerevisiae) (1985), Agric. Biol. Chem., 49, 1083-1089.
[Jarvis 1984] Jarvis, A.A.; Cain, C.; Dennis, E.A. Purification and characterization of a lysophospholipase from human amniotic membranes (1984), J. Biol. Chem., 259, 15188-15195.
[Ichimasa 1984] Ichimasa, M.; Morooka, T.; Niimura, T. Purification and properties of a membrane-bound phospholipase B from baker's yeast (Saccharomyces cerevisiae) (1984), J. Biochem., 95, 137-145.
[Baisted 1982] Baisted, D.J.; Stroud, F. Soluble and particulate lysophospholipase in the aleurone and endosperm of germinating barley (1982), Phytochemistry, 21, 29-31.
[Van den Bosch 1981] Van den Bosch, H.; Vianen, G.M.; van Heusden, G.P.H. Lysophospholipase-transacylase from rat lung (1981), Methods Enzymol., 71, 513-521.
[Sugatani 1980] Sugatani, J.; Okumura, T.; Saito, K. Studies of a phospholipase B from Penicillium notatum. Substrate specificity and properties of active site (1980), Biochim. Biophys. Acta, 620, 372-386.
[Victoria 1975] Victoria, E.J.; Korn, E.D. Plasma membrane and soluble lysophospholipases of Acanthamoeba castellanii (1975), Arch. Biochem. Biophys., 171, 255-258.
[Doi 1975] Doi, O.; Nojima, S. Lysophospholipase of Escherichia coli (1975), J. Biol. Chem., 250, 5208-5214.
[Van den Bosch 1973] Van den Bosch, H.; Aarsman, A.J.; de Jong, J.G.; van Deenen, L.L.M. Studies on lysophospholipases. I. Purification and some properties of a lysophospholipase from beef pancreas (1973), Biochim. Biophys. Acta, 296, 94-104.
[De Jong 1973] De Jong, J.G.N.; van den Bosch, H.; Aarsman, A.J.; van Deenen, L.L.M. Studies on lysophospholipases. II. Substrate specificity of a lysolecithin hydrolyzing carboxylesterase from beef pancreas (1973), Biochim. Biophys. Acta, 296, 105-115.
[Kawasaki 1973] Kawasaki, N.; Saito, K. Purification and some properties of lysophospholipase from Penicillium notatum (1973), Biochim. Biophys. Acta, 296, 426-430.
[Maeda 1996] Maeda, S Kashiwabara, Y.: Purification and properties of a membrane-bound phospholipase B from Mycobacterium lepraemurium (1996), Biochim. Biophys. Acta, 1303, 31-38.
[Tojo 1998] Tojo, H.; Ichida, T.; Okamoto, M. Purification and characterization of a catalytic domain of rat intestinal phospholipase B/lipase associated with brush border membranes (1998), J. Biol. Chem., 273, 2214-2221.
[De Jong 1974] De Jong, J.G.N.; van den Bosch, H.; Rijken, D.; van Deenen, L.L.M. Studies on lysophospholipases. III. The complete purification of two proteins with lysophospholipase activity from beef liver (1974), Biochim. Biophys. Acta, 369, 50-63.
[Sugimoto 1996] Sugimoto, H.; Hayashi, H.; Yamashita, S. Purification, cDNA cloning, and regulation of lysophospholipase from rat liver (1996), J. Biol. Chem., 271, 7705-7711.
[Mirbod 1995] Mirbod, F.; Banno, Y.; Ghannoum, M.A.; Ibrahim, A.S.; Nakashima, S.; Kitajima, Y.; Cole, G.T.; Nozawa, Y. Purification and characterization of lysophospholipase-transacylase (h-LPTA) from a highly virulant strain of Candida albicans (1995), Biochim. Biophys. Acta, 1257, 181-188.
[Toyoda 1999] Toyoda, T.; Sugimoto, H.; Yamashita, S. Sequence, expression in Escherichia coli, and characterizatiom of lysophospholipase II (1999), Biochim. Biophys. Acta, 1437, 182-193.
[Sugimoto 1994] Sugimoto, H.; Yamashita, S. Purification, characterization, and inhibition by phosphatidic acid of lysophospholipase transacylase from rat liver (1994), J. Biol. Chem., 269, 6252-6258.
[Sunaga 1995] Sunaga, H.; Sugimoto, H.; Nagamachi, Y.; Yamashita, S. Purification and properties of lysophospholipase isoenzymes from pig gastric mucosa (1995), Biochem. J., 308, 551-557.
[Takahashi 1991] Takahashi, M.; Banno, Y.; Shikano, Y.; Mori, S.; Nozawa, Y. Purification and characterization of lysophospholipase-transacylase of pathogenic fungus Candida albicans (1991), Biochim. Biophys. Acta, 1082, 161-169.
[Zhang 1988] Zhang, Y.; Dennis, E.A. Purification and characterization of a lysophospholipase from a macrophage-like cell line P388D1 (1988), J. Biol. Chem., 263, 9965-9972.
[Tamura 2004] Tamura, M.; Ajayi, T.; Allmond, L.R.; Moriyama, K.; Wiener-Kronish, J.P.; Sawa, T. Lysophospholipase A activity of Pseudomonas aeruginosa type III secretory toxin ExoU (2004), Biochem. Biophys. Res. Commun., 316, 323-331.
[Chen 2000] Chen, S.C.; Wright, L.C.; Golding, J.C.; Sorrell, T.C. Purification and characterization of secretory phospholipase B, lysophospholipase and lysophospholipase/transacylase from a virulent strain of the pathogenic fungus Cryptococcus neoformans (2000), Biochem. J., 347, 431-439.
[Wang 2000] Wang, A.; Johnson, C.A.; Jones, Y.; Ellisman, M.H.; Dennis, E.A. Subcellular localization and PKC-dependent regulation of the human lysophospholipase A/acyl-protein thioesterase in WISH cells (2000), Biochim. Biophys. Acta, 1484, 207-214.
[Coe 2003] Coe, J.G.S.; Wilson, C.F.; Sorrell, T.C.; Latouche, N.G.; Wright, L.C. Cloning of CnLYSO1, a novel extracellular lysophospholipase of the pathogenic fungus Cryptococcus neoformans (2003), Gene, 316, 67-78.
[Alasnier 2000] Alasnier, C.; Gandemer, G. Activities of phospholipases A and lysophospholipases in glycolytic and oxidative skeletal muscles in the rabbit (2000), J. SCI. FOOD AGRIC., 80, 698-704.
[Shanado 2004] Shanado, Y.; Kometani, M.; Uchiyama, H.; Koizumi, S.; Teno, N. Lysophospholipase I identified as a ghrelin deacylation enzyme in rat stomach (2004), Biochem. Biophys. Res. Commun., 325, 1487-1494.
[Wright 2004] Wright, L.C.; Payne, J.; Santangelo, R.T.; Simpanya, M.F.; Chen, S.C.; Widmer, F.; Sorrell, T.C. Cryptococcal phospholipases: a novel lysophospholipase discovered in the pathogenic fungus Cryptococcus gattii (2004), Biochem. J., 384, 377-384.
[Gauster 2005] Gauster, M.; Rechberger, G.; Sovic, A.; Horl, G.; Steyrer, E.; Sattler, W.; Frank, S. Endothelial lipase releases saturated and unsaturated fatty acids of high density lipoprotein phosphatidylcholine (2005), J. Lipid Res., 46, 1517-1525.
[Douard 2004] Douard, V.; Gassama-Diagne, A.; Hermier, D.; Blesbois, E. Activity of phospholipases A and lysophospholipase in turkey semen and oviducal fluid (2004), Poult. Sci., 83, 1385-1393.
[Lee 2007] Lee, L.; Liaw, Y.; Lee, Y.; Shaw, J. Enhanced preference for pi-bond containing substrates is correlated to Pro110 in the substrate-binding tunnel of Escherichia coli thioesterase I/protease I/lysophospholipase L1 (2007), Biochim. Biophys. Acta, 1774, 959-967.
[Fujino 2006] Fujino, S.; Akiyama, D.; Akaboshi, S.; Fujita, T.; Watanabe, Y.; Tamai, Y. Purification and characterization of phospholipase B from Candida utilis (2006), Biosci. Biotechnol. Biochem., 70, 377-386.
[Xu 2009] Xu, S.; Zhao, L.; Larsson, A.; Venge, P. The identification of a phospholipase B precursor in human neutrophils (2009), FEBS J., 276, 175-186.
[Chandrayan 2008] Chandrayan, S.K.; Dhaunta, N.; Guptasarma, P. Expression, purification, refolding and characterization of a putative lysophospholipase from Pyrococcus furiosus: retention of structure and lipase/esterase activity in the presence of water-miscible organic solvents at high temperatures (2008), Protein Expr. Purif., 59, 327-333.
[Yamashita 2009] Yamashita, A.; Tanaka, K.; Kamata, R.; Kumazawa, T.; Suzuki, N.; Koga, H.; Waku, K.; Sugiura, T. Subcellular localization and lysophospholipase/transacylation activities of human group IVC phospholipase A2 (cPLA2gamma) (2009), Biochim. Biophys. Acta, 1791, 1011-1022.
[Hsu 2009] Hsu, K.H.; Wang, S.Y.; Chu, F.H.; Shaw, J.F. Characterization and heterologous expression of a novel lysophospholipase gene from Antrodia cinnamomea (2009), J. Appl. Microbiol., 108, 1712-1722.
[Hung 2010] Hung, N.D.; Kim, M.R.; Sok, D.E. Purification and characterization of lysophospholipase C from pig brain (2010), Neurochem. Res., 35, 50-59.
[Hirano 2009] Hirano, T.; Kishi, M.; Sugimoto, H.; Taguchi, R.; Obinata, H.; Ohshima, N.; Tatei, K.; Izumi, T. Thioesterase activity and subcellular localization of acylprotein thioesterase 1/lysophospholipase 1 (2009), Biochim. Biophys. Acta, 1791, 797-805.
[Masayama 2010] Masayama, A.; Kato, S.; Terashima, T.; M?lgaard, A.; Hemmi, H.; Yoshimura, T.; Moriyama, R. Bacillus subtilis spore coat protein LipC is a phospholipase B (2010), Biosci. Biotechnol. Biochem., 74, 24-30.
[Satou 2010] Satou, M.; Nishi, Y.; Yoh, J.; Hattori, Y.; Sugimoto, H. Identification and characterization of acyl-protein thioesterase 1/lysophospholipase I as a ghrelin deacylation/lysophospholipid hydrolyzing enzyme in fetal bovine serum and conditioned medium (2010), Endocrinology, 151, 4765-4775.
[Gao 2010] Gao, W.; Li, H.Y.; Xiao, S.; Chye, M.L. Acyl-CoA-binding protein 2 binds lysophospholipase 2 and lysoPC to promote tolerance to cadmium-induced oxidative stress in transgenic Arabidopsis (2010), Plant J., 62, 989-1003.
[Cui 2012] Cui, Z.; Wang, Y.; Pham, B.P.; Ping, F.; Pan, H.; Cheong, G.W.; Zhang, S.; Jia, B. High level expression and characterization of a thermostable lysophospholipase from Thermococcus kodakarensis KOD1 (2012), Extremophiles, 16, 619-625.
[Pride 2014] Pride, A.C.; Guan, Z.; Trent, M.S. Characterization of the Vibrio cholerae VolA surface-exposed lipoprotein lysophospholipase (2014), J. Bacteriol., 196, 1619-1626.
[Zhang 2013] Zhang, F.; Liang, P.; Chen, W.; Wang, X.; Hu, Y.; Liang, C.; Sun, J.; Huang, Y.; Li, R.; Li, X.; Xu, J.; Yu, X. Stage-specific expression, immunolocalization of Clonorchis sinensis lysophospholipase and its potential role in hepatic fibrosis (2013), Parasitol. Res., 112, 737-749.
[Kovacic 2013] Kovacic, F.; Granzin, J.; Wilhelm, S.; Kojic-Prodic, B.; Batra-Safferling, R.; Jaeger, K.E. Structural and functional characterisation of TesA - a novel lysophospholipase A from Pseudomonas aeruginosa (2013), PLoS ONE, 8, e69125.
[Yamaura 2018] Yamaura, S.; Sakasegawa, S.; Koguma, E.; Ueda, S.; Kayamori, Y.; Sugimori, D.; Karasawa, K. Novel enzymatic method for assaying Lp-PLA2 in serum (2018), Clin. Chim. Acta, 481, 184-188 .
[Sharma 2018] Sharma, A.; Meena, K.; Kanwar, S. Molecular characterization and bioinformatics studies of a lipase from Bacillus thermoamylovorans BHK67 (2018), Int. J. Biol. Macromol., 107, 2131-2140 .
[Liu 2016] Liu, N.N.; Liu, Z.S.; Hu, P.; Zhang, Y.; Lu, S.Y.; Li, Y.S.; Yang, Y.J.; Zhang, D.S.; Zhou, Y.; Ren, H.L. Full-length cDNA cloning, molecular characterization and differential expression analysis of lysophospholipase I from Ovis aries (2016), Int. J. Mol. Sci., 17, E1206 .
[Zhu 2017] Zhu, H.; Liu, P.; Du, J.; Wang, J.; Jing, Y.; Zhang, J.; Gu, W.; Wang, W.; Meng, Q. Identification of lysophospholipase protein from Spiroplasma eriocheiris and verification of its function (2017), Microbiology, 163, 175-184 .